Pathway figure: The relationship between Toll-like receptor (TLR)4, tumor necrosis factor (TNF), and IL-1
Paper: Science review: Key inflammatory and stress pathways in critical illness – the central role of the Toll-like receptors. Bruce Beutler. Crit Care. 2003;7(1):39-46. PMC154106, F1
Automatic matches of the figure's words to Homo sapiens gene names (unchecked): IRF6, IL1B, TLR4, IL1R1, NFKB1, AGFG1, RIPK1, DCAF1, RPAIN, TNF, ERG, FOS, IL2RA, PSMD12, FSCN1, TNFRSF1A, PIK3R3, PMPCA, H3P44

Caption: The relationship between Toll-like receptor (TLR)4, tumor necrosis factor (TNF), and IL-1. Nuclear factor-κB (NF-κB) produced in response to signals traversing TLR4 (or other TLRs) stimulates the transcription of inflammatory cytokine genes, including TNF and IL-1. The cytokines that are produced, in turn, trigger receptors that also activate NF-κB, via Toll/IL-1/resistance (TIR) domain containing receptors (in the case of IL-1) or TNF-family receptors (in the case of TNF). Hence, there is the potential for an amplification loop, dampened by feedback inhibition of the TLR4 pathway (endotoxin tolerance). IL-1R, IL-1 receptor; LPS, lipopolysaccharide; RIP, receptor interacting protein; TNFR, TNF receptor.
